MNXR160601: Poly 3 hydroxyalkanoate depolymerase Phenyl C70

Reaction: C70 Medium chain length phenyl Polyhydroxyalkanoate (MNXM1092053) + H2O (WATER) = Pre existent Polyhydroxyalkanoate granule (MNXM1092425) + 3 Hydroxy 7 phenylheptanoic acid (MNXM1092455)
Not balanced or not checked.
Compounds:
- C70 Medium chain length phenyl Polyhydroxyalkanoate (MNXM1092053; biggM:C70pPHA)
- H2O (WATER; mnx:WATER), H2O, charge 0, SMILES [H]O[H]
- Pre existent Polyhydroxyalkanoate granule (MNXM1092425; biggM:PHAg)
- 3 Hydroxy 7 phenylheptanoic acid (MNXM1092455; biggM:R_3hphpa)

The same reaction in each source database:
- BiGG PHADPCP70 (Poly 3 hydroxyalkanoate depolymerase Phenyl C70): H+ + Pre existent Polyhydroxyalkanoate granule + 3 Hydroxy 7 phenylheptanoic acid = H2O H2O + C70 Medium chain length phenyl Polyhydroxyalkanoate
